# (R)-4'-Phosphopantothenoyl-L-cysteine
KEGG compound C04352
Also called: N-[(R)-4'-Phosphopantothenoyl]-L-cysteine

## Properties
Formula: C12H23N2O9PS
Exact mass: 402.0862
Mol weight: 402.36

## Reactions
(R)-4'-Phosphopantothenoyl-L-cysteine <=> Pantetheine 4'-phosphate + CO2 (R03269, EC 4.1.1.36)
ATP + D-4'-Phosphopantothenate + L-Cysteine <=> AMP + Diphosphate + (R)-4'-Phosphopantothenoyl-L-cysteine (R04230, EC 6.3.2.51)
CTP + D-4'-Phosphopantothenate + L-Cysteine <=> CMP + Diphosphate + (R)-4'-Phosphopantothenoyl-L-cysteine (R04231, EC 6.3.2.5)
ATP + N-((R)-Pantothenoyl)-L-cysteine <=> ADP + (R)-4'-Phosphopantothenoyl-L-cysteine (R04391, EC 2.7.1.33)

## Pathways
Pantothenate and CoA biosynthesis (map00770)
Metabolic pathways (map01100)
Biosynthesis of cofactors (map01240)

## Modules
Coenzyme A biosynthesis, pantothenate => CoA (M00120)
Coenzyme A biosynthesis, archaea, 2-oxoisovalerate => 4-phosphopantoate => CoA (M00914)

## Cross-references
PubChem: 7001
ChEBI: 15769
KNApSAcK: C00019633
PDB-CCD: 9Z3[PDBj]
NIKKAJI: J1.572.366A
